benzoxazolone
Rattus norvegicus, Comparative Toxicogenomics Database, MeSH C017057

Effects on cell and tissue processes:
- [1,2-bis(2,4,6-tribromophenoxy)ethane affects cellular metabolic process] which results in increased abundance of benzoxazolone, in Serum (PMID 38969211)
